MNXR202944: 3-aminoavenalumate:nitrite ligase (AMP-forming)

Reaction: nitrite (MNXM107) + 3-aminoavenalumate (MNXM1410609) + ATP (MNXM3) = diphosphate (MNXM11) + 3-diazoavenalumate (MNXM1410610) + AMP (MNXM728294) + H2O (WATER)
Mass and charge balanced.
Compounds:
- nitrite (MNXM107; chebi:16301), NO2, charge -1, SMILES O=N[O-]
- 3-aminoavenalumate (MNXM1410609; chebi:229669), C11H10NO3, charge -1, SMILES NC1=C(O)C=CC(/C=C/C=C/C(=O)[O-])=C1
- ATP (MNXM3; chebi:30616), C10H12N5O13P3, charge -4, SMILES NC1=NC=NC2=C1N=CN2[C@@H]1O[C@H](COP(=O)([O-])OP(=O)([O-])OP(=O)([O-])[O-])[C@@H](O)[C@H]1O
- diphosphate (MNXM11; chebi:33019), HO7P2, charge -3, SMILES [H]OP(=O)([O-])OP(=O)([O-])[O-]
- 3-diazoavenalumate (MNXM1410610; chebi:229670), C11H7N2O3, charge -1, SMILES [N-]=[N+]=C1C=C(/C=C/C=C/C(=O)[O-])C=CC1=O
- AMP (MNXM728294; chebi:456215), C10H12N5O7P, charge -2, SMILES NC1=NC=NC2=C1N=CN2[C@@H]1O[C@H](COP(=O)([O-])[O-])[C@@H](O)[C@H]1O
- H2O (WATER; mnx:WATER), H2O, charge 0, SMILES [H]O[H]
EC numbers: 6.7.1.2 (3-aminoavenalumate diazotase); 6.7.1.b

The same reaction in each source database:
- KEGG R13241 (3-aminoavenalumate:nitrite ligase (AMP-forming)): ATP + 3-Aminoavenalumate + Nitrite <=> AMP + Diphosphate + 3-Diazoavenalumate + H2O
- MetaCyc RXN-24103: 3-aminoavenalumate + nitrite + ATP => 3-diazoavenalumate + AMP + diphosphate + H2O
- Rhea 78999: 3-aminoavenalumate + nitrite + ATP = 3-diazoavenalumate + AMP + diphosphate + H2O
